Curated chemical-gene interactions, Comparative Toxicogenomics Database
Organism: Caenorhabditis elegans

The compound results in increased expression of mRNA:
- elo-1, elo-2, elo-5, elo-6, fah-1, fat-1, fat-2, fat-3, fat-4, fat-5, fat-6, gst-42, hpd-1, tatn-1 (PMID 36914009)

Effects on cell and tissue processes:
- [the compound results in increased negative regulation of ATP biosynthetic process] which results in decreased abundance of Adenosine Triphosphate (PMID 36914009)
- [the compound results in increased positive regulation of triglyceride biosynthetic process] which results in increased abundance of Triglycerides (PMID 36914009)
- [the compound results in increased tyrosine biosynthetic process] which results in increased abundance of Tyrosine (PMID 36914009)

Compound: sulcotrione (MeSH C079906)
